Organism: Homo sapiens

Ligands in cell-cell communication lists:
EFNA1 (Ephrin-A1): listed by Baccin 2019 (via LIANA), CellCall (via LIANA), CellChatDB (via LIANA), CellChatDB v2, CellPhoneDB (via LIANA), CellPhoneDB v5, CellTalkDB, Cellinker (via LIANA), ConnectomeDB2025, EMBRACE (via LIANA), HPMR (via LIANA), ICELLNET v2, LIANA consensus, LRdb, NicheNet v1, NicheNet v2, OmniPath ligrecextra, Pavlicev 2017, Ramilowski 2015, connectomeDB2020, iTALK; EPHA signalling; cell-cell contact; Signaling by Ephrin; ligand-receptor; Growth factor: Ephrins; plasma membrane ligand; literature supported; stimulation; PMID 15114347, 24003208, 11114742, 9330863, 8755474, 11519828, 17634955, 19118217, 22568954, 9267020, 9576626, 18988627, 23331499
EFNA3 (Ephrin-A3): listed by Baccin 2019 (via LIANA), CellCall (via LIANA), CellChatDB (via LIANA), CellChatDB v2, CellPhoneDB (via LIANA), CellPhoneDB v5, CellTalkDB, Cellinker (via LIANA), ConnectomeDB2025, EMBRACE (via LIANA), ICELLNET v2, LIANA consensus, LRdb, NicheNet v1, NicheNet v2, OmniPath ligrecextra, Pavlicev 2017, Ramilowski 2015, connectomeDB2020, iTALK; EPHA signalling; cell-cell contact; Signaling by Ephrin; ligand-receptor; Growth factor: Ephrins; plasma membrane ligand; literature supported; PMID 15114347, 24003208, 11114742, 16466970, 22568954, 28589441
EFNA2 (Ephrin-A2): listed by CellCall (via LIANA), CellChatDB (via LIANA), CellChatDB v2, CellPhoneDB (via LIANA), CellPhoneDB v5, CellTalkDB, Cellinker (via LIANA), ConnectomeDB2025, EMBRACE (via LIANA), ICELLNET v2, LIANA consensus, LRdb, NicheNet v1, NicheNet v2, OmniPath ligrecextra, Pavlicev 2017, Ramilowski 2015, connectomeDB2020, iTALK; EPHA signalling; cell-cell contact; Signaling by Ephrin; ligand-receptor; Growth factor: Ephrins; plasma membrane ligand; inferred from the human pair; putative; PMID 15114347, 24003208, 22568954, 11114742, 28589441
EFNA4 (Ephrin-A4): listed by CellCall (via LIANA), CellChatDB (via LIANA), CellChatDB v2, CellPhoneDB (via LIANA), CellPhoneDB v5, CellTalkDB, Cellinker (via LIANA), ConnectomeDB2025, EMBRACE (via LIANA), ICELLNET v2, LIANA consensus, LRdb, NicheNet v1, NicheNet v2, OmniPath ligrecextra, Pavlicev 2017, Ramilowski 2015, connectomeDB2020, iTALK; EPHA signalling; cell-cell contact; Signaling by Ephrin; ligand-receptor; Growth factor: Ephrins; plasma membrane ligand; inferred from the human pair; putative; PMID 15114347, 24003208, 11114742, 22568954, 28589441
EFNA5 (Ephrin-A5): listed by CellCall (via LIANA), CellChatDB (via LIANA), CellChatDB v2, CellPhoneDB (via LIANA), CellPhoneDB v5, CellTalkDB, Cellinker (via LIANA), ConnectomeDB2025, EMBRACE (via LIANA), ICELLNET v2, LIANA consensus, LRdb, NicheNet v1, NicheNet v2, OmniPath ligrecextra, Pavlicev 2017, Ramilowski 2015, connectomeDB2020, iTALK; EPHA signalling; cell-cell contact; Signaling by Ephrin; ligand-receptor; Growth factor: Ephrins; plasma membrane ligand; putative; PMID 15114347, 24003208, 11114742, 22568954, 28589441
24-Epibrassinolide: listed by MetaLinksDB; metabolite binding; score 339
ADP: listed by MetaLinksDB; metabolite binding; score 954
B4DXG7: listed by OmniPath ligrecextra
EFNB1 (Ephrin-B1): listed by NicheNet v1; predicted
EFNB2 (Ephrin-B2): listed by NicheNet v1; predicted
EFNB3 (Ephrin-B3): listed by NicheNet v1; predicted
Fumaric acid: listed by MetaLinksDB; metabolite binding; score 428
INSL6 (Insulin-like peptide INSL6): listed by Qiao 2014
L-2,4-diaminobutyric acid: listed by MetaLinksDB; metabolite binding; score 428
beta-Sitostenone: listed by MetaLinksDB; metabolite binding; score 428

Receptor: EPHA1
Protein name: Ephrin type-A receptor 1